SMURF2 (SMAD specific E3 ubiquitin protein ligase 2)
Homo sapiens, OmniPath curated transcription factor targets

Targets, with the resources that list them (1):
- KLF5 (KLF transcription factor 5): TRRUST; PMID 21953463
